A drug group

Class
Antiviral
DG03029  Anti-influenza virus agent
DG02841  Viral uncoating inhibitor
Neuropsychiatric agent
DG01498  NMDA receptor antagonist
DG01967  Antiparkinson agent
Transporter substrate
DG02854  SLC22A2 substrate

This drug group is Amantadine.
KEGG drug group DG00860

Members
D07441  Amantadine (INN)
D00777  Amantadine hydrochloride (JP18/USP)  <JP/US>

Comment
ATC code: N04BB01
